Marseillevirus putative ribonuclease III
KEGG ortholog K27526

Functional classification
  KEGG Orthology (KO) > Not Included in Pathway or Brite > Unclassified: genetic information processing > Viral proteins
